(GalA)2
KEGG glycan G02614

## Properties
* Mass: 370.3
* Composition: (GalA)2

## Reactions
* Pectic acid(n+2) + H2O <=> G02614 + Pectic acid(n) (R06239, EC 3.2.1.15)

## Comment
* Same as: C02273

## Cross-references
* CCSD
* GlyTouCan: G11876JO
* JCGGDB: JCGG-STR009617
